Reaction catalysed:
- Transfers an N-acetyl-D-glucosamine residue from UDP-N-acetyl-D-glucosamine to the 4-position of a mannose linked alpha-(1->6) to the core mannose of high-mannose oligosaccharides produced by Dictyostelium discoideum

This is EC 2.4.1.197, high-mannose-oligosaccharide beta-1,4-N-acetylglucosaminyltransferase.
Class: Transferases (EC 2.-.-.-) > Glycosyltransferases (EC 2.4.-.-) > Hexosyltransferases (EC 2.4.1.-)
Comments:
- The activity of the intersecting mannose residue as acceptor is dependent on two other mannose residues attached by alpha-1,3 and alpha-1,6 links.
